L-Leucine
Organism: Homo sapiens

Receptors in cell-cell communication lists:
SLC1A5 (Neutral amino acid transporter B(0)): listed by MEBOCOST; metabolite transporter; PMID 33953707, 30071532, 30470977
SLC3A2 (Amino acid transporter heavy chain SLC3A2): listed by MEBOCOST; metabolite transporter; PMID 33953707
SLC43A1 (Large neutral amino acids transporter small subunit 3): listed by MEBOCOST; metabolite transporter; PMID 31997805
SLC43A2 (Large neutral amino acids transporter small subunit 4): listed by MEBOCOST; metabolite transporter
SLC7A5 (Large neutral amino acids transporter small subunit 1): listed by MEBOCOST; metabolite transporter; PMID 33953707